Pathway figure: Proposed model of GF-mediated regulation of IGFBP-3
Paper: EGF-mediated regulation of IGFBP-3 determines esophageal epithelial cellular response to IGF-I. Munenori Takaoka, et al. Am J Physiol Gastrointest Liver Physiol. ;290(2):G404-G416. PMC2996094, F11
Text mining of the figure suggests these Homo sapiens genes: EGF, EGFR, MTOR, IGFBP3

Caption: Proposed model of GF-mediated regulation of IGFBP-3. A: GF deprivation results in a reduction of external mitogenic signals; however, basal activity of the PI3K/ AKT/mTOR pathway permits de novo IGFBP-3 transcription and translation. mTOR may contribute to IGFBP-3 protein induction through a posttranscriptional mechanism. IGFBP-3 is secreted out and prevents exogenous IGF from stimulating the IGF receptor (IGFR). B: EGF potently suppresses IGFBP-3 transcription and translation through excessive activation of the Ras/Raf/MAPK pathway. Although EGF can activate the PI3K pathway (), IGF-IR may play a predominant role in its activation in primary and immortalized human esophageal cells. The thick arrows and lines indicate the predominant signaling pathways for IGFBP-3 regulation upon GF deprivation (A) or EGF treatment (B). Dashed arrows indicate residual signals from IGFR or EGFR during GF deprivation. The pharmacological inhibitors and genetic constructs used in this study are noted.
